BIOLOGY OF VASCULAR MALFORMATIONS OF THE BRAIN
BIOLOGY OF VASCULAR MALFORMATIONS OF THE BRAIN. Gabrielle G. Leblanc, et al. Stroke. ;40(12):e694-e702. PMC2810509, F3

The genes associated AVM formation (shown in red) lie in the TGFβ superfamily signaling pathway. TGFβ and BMPs bind to TGFβRII and BMPRII, respectively. Upon ligand binding, the type II receptors phosphorylate associated type I receptors (ALK1, 3, 4, 5, or 6). The ALKs in turn recruit and phosphorylate receptor-regulated Smads (Smads 1, 5, and 8 or Smads 2 and 3). The receptor-regulated Smads form complexes with the common mediator, Smad 4, and translocate to the nucleus to participate in regulating the transcription of target genes. Endoglin is a TGF-β co-receptor that can modulates signaling through either the TGF-β or BMP membrane-bound signaling complexes. Endoglin also exists in a soluble, extracellular form (sEndoglin) that can bind and sequester BMPs or TGF-βs. Mutations of the genes shown in red may lead to dysregulation of processes required for blood vessel wall stabilization. In susceptible patients, formation of an AVM may then result from a defective repair response to an otherwise minor insult. Abbreviations: ALK, activin-like kinase receptor; BMP, bone morphogenetic protein; BMP-RII, BMP receptor type II; sEndoglin, soluble Endoglin; TGF β, transforming growth factor β; TGF β -RII, TGF β receptor type II.

Text mining of the figure suggests these Homo sapiens genes: SMAD5, SMAD1, SMAD4, SMAD2, SMAD3
